MNXR201367: brassinolide synthase

Reaction: reduced [NADPH--hemoprotein reductase] (MNXM1090405) + typhasterol (MNXM479117) + O2 (MNXM735438) = oxidized [NADPH--hemoprotein reductase] (MNXM1090406) + 7-oxatyphasterol (MNXM1369333) + H2O (WATER)
Not balanced or not checked.
Compounds:
- reduced [NADPH--hemoprotein reductase] (MNXM1090405; rheaG:11964)
- typhasterol (MNXM479117; chebi:27173), C28H48O4, charge 0, SMILES CC(C)[C@H](C)[C@@H](O)[C@H](O)[C@@H](C)[C@H]1CC[C@H]2[C@@H]3CC(=O)[C@H]4C[C@H](O)CC[C@]4(C)[C@H]3CC[C@]12C
- O2 (MNXM735438; chebi:15379), O2, charge 0, SMILES O=O
- oxidized [NADPH--hemoprotein reductase] (MNXM1090406; rheaG:11965)
- 7-oxatyphasterol (MNXM1369333; chebi:185407), C28H48O5, charge 0, SMILES CC(C)[C@H](C)[C@@H](O)[C@H](O)[C@@H](C)[C@H]1CC[C@H]2[C@@H]3COC(=O)[C@H]4C[C@H](O)CC[C@]4(C)[C@H]3CC[C@]12C
- H2O (WATER; mnx:WATER), H2O, charge 0, SMILES [H]O[H]
EC numbers: 1.14.14.180 (brassinolide synthase)

The same reaction in each source database:
- Rhea 70019: typhasterol + reduced [NADPH--hemoprotein reductase] + O2 = 7-oxatyphasterol + oxidized [NADPH--hemoprotein reductase] + H2O + H(+)
